A lipid-related gene of Mus musculus (LIPID MAPS Proteome Database).

EC Number: 2.3.1.7
Catalytic Activity: Acetyl-CoA + carnitine = CoA + O- acetylcarnitine.
Function: Carnitine acetylase is specific for short chain fatty acids. Carnitine acetylase seems to affect the flux through the pyruvate dehydrogenase complex. It may be involved as well in the transport of acetyl-CoA into mitochondria.
Similarity: Belongs to the carnitine/choline acetyltransferase family. {ECO:0000305}.
Subcellular Location: Endoplasmic reticulum {ECO:0000305}. Peroxisome {ECO:0000305}. Mitochondrion inner membrane {ECO:0000305}; Peripheral membrane protein {ECO:0000305}; Matrix side {ECO:0000305}.
Subunit: Monomer. {ECO:0000269 PubMed:12526798, ECO:0000269 PubMed:15155726}.
KEGG pathways: Peroxisome
Reactome pathways: Beta-oxidation of pristanoyl-CoA; Beta-oxidation of very long chain fatty acids
GO function: carnitine O-acetyltransferase activity (IEA)
GO process: carnitine metabolic process, CoA-linked (IEA); fatty acid metabolic process (IEA); transport (IEA)
GO component: endoplasmic reticulum (IEA); mitochondrial inner membrane (IEA); mitochondrion (IDA); peroxisome (IEA)
Domains: Acyltransferase ChoActase/COT/CPT

This is Crat, carnitine acetyltransferase (Mus musculus).